Tnfsf13b
Organism: Mus musculus
Protein name: Tumor necrosis factor ligand superfamily member 13B

Receptors in cell-cell communication lists:
Tnfrsf13b (Tumor necrosis factor receptor superfamily member 13B): listed by Baccin 2020, Cain 2020, CellChatDB v2, CellTalkDB, ConnectomeDB2025, LIANA mouse consensus, NicheNet v1, OmniPath ligrecextra, Skelly 2018, Yuzwa 2016; BAFF signalling; secreted signaling; KEGG: mmu04060; inferred from the human pair; stimulation; Cytokine; both ligand; curators' verdict: correct; PMID 10801128, 15697217, 10956646, 10880535, 17145710, 11239407
Tnfrsf13c (Tumor necrosis factor receptor superfamily member 13C): listed by Baccin 2020, Cain 2020, CellChatDB v2, CellTalkDB, ConnectomeDB2025, LIANA mouse consensus, NicheNet v1, OmniPath ligrecextra, Skelly 2018, Yuzwa 2016; BAFF signalling; secreted signaling; KEGG: mmu04060; inferred from the human pair; stimulation; Cytokine; both ligand; curators' verdict: correct; PMID 15697217, 11509692, 12721620, 15644327, 15851487, 12715002, 12571250, 22505257, 12755599, 11239407
Tnfrsf17 (Tumor necrosis factor receptor superfamily member 17): listed by Baccin 2020, Cain 2020, CellChatDB v2, CellTalkDB, ConnectomeDB2025, LIANA mouse consensus, NicheNet v1, OmniPath ligrecextra, Skelly 2018, Yuzwa 2016; BAFF signalling; secreted signaling; KEGG: mmu04060; inferred from the human pair; stimulation; Cytokine; both ligand; curators' verdict: not expressed; PMID 11509692, 15697217, 10801128, 10908663, 10973284, 17145710, 12571250, 12721620, 11239407
Cd40 (Tumor necrosis factor receptor superfamily member 5): listed by LIANA mouse consensus
Itga7 (Integrin alpha-7): listed by NicheNet v1; predicted
Itgb1 (Integrin beta-1): listed by NicheNet v1; predicted
Tfrc (Transferrin receptor protein 1): listed by LIANA mouse consensus
Traf2 (TNF receptor-associated factor 2): listed by NicheNet v1; predicted